One subsystem of Curated model of A. baumannii ATCC 19606 (BioModels MODEL2406250008), a genome-scale metabolic model of Acinetobacter baumannii ATCC 19606 = CIP 70.34 = JCM 6841: 3 reactions and 32 genes.

- Acetyl-[acyl-carrier protein] + 6 Malonyl-[acyl-carrier protein] + 12 NADPH → 12 NADP+ + Tetradecanoyl-[acp] + 6 CO2 + 6 Acyl-carrier protein in the cytoplasm. synthesis of tetradecanoyl-[acyl-carrier protein] (EC 1.1.1.100, 1.3.1.9, 2.3.1.41, 2.3.1.180, 4.2.1.-), encoded by PROKKA_03462 and PROKKA_00604 and (PROKKA_03267 or PROKKA_02588 or PROKKA_02772 or PROKKA_00377) and PROKKA_00091 and PROKKA_02657.
- Propanoyl-[acyl-carrier protein] + 6 Malonyl-[acyl-carrier protein] + 12 NADPH → 12 NADP+ + Pentadecanoyl-[acyl-carrier protein] + 6 CO2 + 6 Acyl-carrier protein in the cytoplasm. synthesis of pentadecanoyl-[acyl-carrier protein] (EC 1.1.1.100, 1.3.1.9, 2.3.1.41, 2.3.1.180, 4.2.1.-), encoded by PROKKA_03462 and PROKKA_00604 and (PROKKA_03267 or PROKKA_02588 or PROKKA_02772 or PROKKA_00377) and PROKKA_00091 and PROKKA_02657.
- Pentadecanoic acid + 7 CoA + 6 FAD + 6 NAD+ + ATP → 6 Acetyl-CoA + Propanoyl-CoA + 6 FADH2 + 6 NADH + AMP + Diphosphate in the cytoplasm. oxidation of pentadecanoic acid (EC 6.2.1.3, 1.3.99.-, 1.3.99.3, 1.3.99.13, 4.2.1.17, 1.1.1.35, 2.3.1.16, 2.3.1.9, 1.3.99.7), encoded by PROKKA_00477 and (PROKKA_03590 or PROKKA_02492 or PROKKA_00821) and PROKKA_02218 and (PROKKA_03336 or PROKKA_00914) and (PROKKA_02348 or PROKKA_01590 or PROKKA_03335) and (PROKKA_00996 or PROKKA_00568 or PROKKA_03338 or PROKKA_03672 or PROKKA_03728 or PROKKA_03089 or PROKKA_01638 or PROKKA_02023 or PROKKA_03742 or PROKKA_03721 or PROKKA_03671 or PROKKA_00204 or PROKKA_00821 or PROKKA_00997) and PROKKA_00822.

Genes: PROKKA_03462, PROKKA_00604, PROKKA_03267, PROKKA_02588, PROKKA_02772, PROKKA_00377, PROKKA_00091, PROKKA_02657, PROKKA_00477, PROKKA_03590, PROKKA_02492, PROKKA_00821, PROKKA_02218, PROKKA_03336, PROKKA_00914, PROKKA_02348, PROKKA_01590, PROKKA_03335, PROKKA_00996, PROKKA_00568, PROKKA_03338, PROKKA_03672, PROKKA_03728, PROKKA_03089, PROKKA_01638, PROKKA_02023, PROKKA_03742, PROKKA_03721, PROKKA_03671, PROKKA_00204, PROKKA_00997, PROKKA_00822

Subsystem: c15:0)